Biosynthesis of the three types of mycolic acids
Organism: Mycobacterium tuberculosis. WikiPathways WP4198.
Classified as: classic metabolic pathway; tuberculosis

Pathway leading to the biosynthesis of the three types of mycolic acids in M. tuberculosis, as published in: "Virulence factors of the Mycobacterium tuberculosis complex" (PMID: 23076359)

Interactions (the order is not curated; it follows the arrows of the diagram):
1. acetyl coenzyme a + Carbon dioxide leads to Malonyl-CoA
2. Malonyl-CoA leads to Malonyl-AcpM (promoted by AcpM)
3. Malonyl-CoA leads to Rv2425c
4. Malonyl-AcpM leads to mtFabH
5. mtFabH leads to (KasA, KasB)
6. (KasA, KasB) leads to FabG1
7. FabG1 leads to (Rv0636 (hadB), Rv0635, Rv0637) + Meromycolates (C56)
8. (Rv0636 (hadB), Rv0635, Rv0637) leads to InhA
9. InhA leads to mtFabH
10. Rv2425c leads to Fatty acids (C26)
11. Fatty acids (C26) leads to mtFabH
12. Fatty acids (C26) leads to (FadD32, AccD4, Pks13)
13. (FadD32, AccD4, Pks13) leads to (Ketomycolate, methoxy mycolic acid, α-mycolic acid)
14. Meromycolates (C56) leads to (FadD32, AccD4, Pks13)

Genes and proteins (13): fadD32, acpM, accD4, fabH, kasA, fabG1, hadB, Rv0635, Rv0637, inhA, Rv2425c, kasB, pks13

Metabolites: Malonyl-AcpM, Carbon dioxide (PubChem-compound 280), Malonyl-CoA (PubChem-compound 869), Ketomycolate, acetyl coenzyme a (PubChem-compound 444493), Meromycolates (C56), methoxy mycolic acid (CHEBI:59233), Fatty acids (C26), α-mycolic acid (CHEBI:59235)

Diagram labels: FAS II; FAS I
References:
- Forrellad MA et al. (2013) Virulence factors of the Mycobacterium tuberculosis complex. Virulence. PMID 23076359